Type: protein
Organism: Homo sapiens

Curated causal relations that act on it:
UBE2D2 (Ubiquitin-conjugating enzyme E2 D2) up-regulates the activity of [this protein] by binding.
  Evidence (PMID 20085810; Homo sapiens, brain): Collectively, these results indicated that [this protein] is an E3 ligase for its self-ubiquitination and that the ubiquitination of [this protein] likely serves as a signal for proteasomal degradation. As shown in Fig. 1A, [this protein] was ubiquitinated by itself when incubated with UbcH5b. In contrast, ubiquitination was observed when incubated with other E2 enzymes. These results suggest that [this protein] cooperates with UbcH5b for its self-ubiquitination. N

Ub:E2 (complex: E2 conjugating enzyme, Ubiquitin) up-regulates the activity of [this protein] by ubiquitination.
  Evidence (PMID 34199813; Homo sapiens): The ubiquitination process is mediated sequentially by three classes of enzymes consisting of a Ub-activating enzyme E1, a Ub-conjugating enzyme E2, and a Ub ligase E3. Ub is first activated by E1 in an adenosine 5′-triphosphate (ATP)-dependent manner t

[this protein] ([this protein]) destabilizes [this protein] by ubiquitination.
  Evidence (PMID 20085810; Homo sapiens, brain): Collectively, these results indicated that [this protein] is an E3 ligase for its self-ubiquitination and that the ubiquitination of [this protein] likely serves as a signal for proteasomal degradation. As shown in Fig. 1A, [this protein] was ubiquitinated by itself when incubated with UbcH5b. In contrast, ubiquitination was observed when incubated with other E2 enzymes. These results suggest that [this protein] cooperates with UbcH5b for its self-ubiquitination. N

Regulated entity: TRIM9
Identifier: Q9C026
Protein name: E3 ubiquitin-protein ligase TRIM9